Serinc5 (MGI:MGI:2444223)
GO-CAM causal activity model. Organism: Mus musculus.

Annotated activities:
- Serinc5 acts causally upstream of or within myelination [PMID 16405874]
Other statements:
- Serinc5 (located in Golgi apparatus) [PMID 16405874]
- Serinc5 (located in myelin sheath) [PMID 16405874]